Organism: Bos taurus
Type: enzyme
General function: Involved in calcium ion binding
Specific function: Calcium-binding protein involved in different processes such as regulation of vesicular trafficking, plasma membrane Na(+)/H(+) exchanger and gene transcription. Involved in the constitutive exocytic membrane traffic. Mediates the association between microtubules and membrane-bound organelles of the endoplasmic reticulum and Golgi apparatus and is also required for the targeting and fusion of transcytotic vesicles (TCV) with the plasma membrane. Functions as an integral cofactor in cell pH regulation by controlling plasma membrane-type Na(+)/H(+) exchange activity. Affects the pH sensitivity of SLC9A1/NHE1 by increasing its sensitivity at acidic pH. Required for the stabilization and localization of SLC9A1/NHE1 at the plasma membrane. Inhibits serum- and GTPase-stimulated Na(+)/H(+) exchange. Plays a role as an inhibitor of ribosomal RNA transcription by repressing the nucleolar UBF1 transcriptional activity. May sequester UBF1 in the nucleoplasm and limit its translocation to the nucleolus. Associates to the ribosomal gene promoter. Acts as a negative regulator of the calcineurin/NFAT signaling pathway. Inhibits NFAT nuclear translocation and transcriptional activity by suppressing the calcium-dependent calcineurin phosphatase activity. Also negatively regulates the kinase activity of the apoptosis-induced kinase STK17B. Inhibits both STK17B auto- and substrate-phosphorylations in a calcium-dependent manner (By similarity).

Associated metabolites:
Calcium

Protein: Calcium-binding protein p22 (gene CHP, UniProt Q3SYS6, BMDBP02780)